# CERS4 (Ceramide synthase 4, Q9HA82), Homo sapiens

Lipid metabolism enzyme curated in SwissLipids (SLP:000000699). Curated reactions: 9.

1. octadecanoyl-CoA + sphinganine => CoA + H+ + N-(octadecanoyl)-sphinganine (RHEA:36548)
2. eicosanoyl-CoA + octadecasphinganine => CoA + N-(eicosanoyl)-sphinganine + H+ (RHEA:36556)
3. hexadecasphinganine + octadecanoyl-CoA => N-(octadecanoyl)-hexadecasphinganine + CoA + H+ (RHEA:43045)
4. tetracosanoyl-CoA + octadecasphinganine => H+ + N-(tetracosanoyl)-sphinganine + CoA (RHEA:33592)
5. hexacosanoyl-CoA + octadecasphinganine => H+ + N-(hexacosanoyl)-sphinganine + CoA (RHEA:33352)
6. hexadecanoyl-CoA + sphinganine => CoA + H+ + N-hexadecanoylsphinganine (RHEA:36540)
7. octadecasphinganine + (9Z)-octadecenoyl-CoA => N-(9Z-octadecenoyl)-sphinganine + CoA + H+ (RHEA:36576)
8. sphing-4-enine + octadecanoyl-CoA => CoA + H+ + N-(octadecanoyl)-sphing-4-enine (RHEA:36692)
9. 4-hydroxysphinganine + octadecanoyl-CoA => CoA + H(+) + N-(octadecanoyl)-4-hydroxysphinganine (RHEA:64001)